D-Gal-NAc--Glycoproteins (cpd26817) in ModelSEED biochemistry

formula C11H18N2O7R3, charge 1; SMILES *[NH2+][C@H](C(*)=O)C(*)O[C@H]1O[C@H](CO)[C@H](O)[C@H](O)[C@H]1NC(C)=O

Synonyms: N-acetyl-alpha-D-glucosaminyl-[protein]; N-acetyl-alpha-D-glucosaminyl-glycopeptide; a Tn antigen; an N-acetyl-alpha-D-galactosalaminyl-[glycoprotein]

MetaCyc D-Gal-NAc--Glycoproteins

Formed in:
- H2O + Core6 <=> N-Acetyl-D-chondrosamine + D-Gal-NAc--Glycoproteins (rxn45315, EC 3.2.1.49)
- UDP-GalNAc + Glycoprotein-L-serine-or-L-threonine <=> UDP + H+ + D-Gal-NAc--Glycoproteins (rxn46860, EC 2.4.1.41)
- H2O + 3-Alpha-L-Fucosyl-NAc-Glycoprotein <=> L-Fucose + D-Gal-NAc--Glycoproteins (rxn59047)
- UDP-GalNAc + Protein-L-serine-or-L-threonine <=> UDP + H+ + D-Gal-NAc--Glycoproteins (rxn60248)
Consumed in:
- UDP-N-acetylglucosamine + D-Gal-NAc--Glycoproteins <=> UDP + H+ + GLUCOSAMINYL-13-N-ETCETERA-GALACTOSAMINY (rxn17527, EC 2.4.1.147)
- H2O + D-Gal-NAc--Glycoproteins <=> Acetate + CPD-8572 (rxn43582, EC 3.1.1.58)
- D-Gal-NAc--Glycoproteins + UDP-D-galactopyranose <=> UDP + H+ + Core1 (rxn44958)
- CMP-N-acetylneuraminate + D-Gal-NAc--Glycoproteins <=> CMP + H+ + Sialyl-Tn-Antigen (rxn47388)
- H2O + D-Gal-NAc--Glycoproteins <=> N-acetyl-D-galactosamine + Protein-L-serine-or-L-threonine (rxn59026)